HCK proto-oncogene, Src family tyrosine kinase
Class: enzyme
Family: Src family
Genes: human HCK; mouse Hck; rat Hck

Ligands:
Approved drug: ibrutinib (inhibitor, inhibition; pIC50 7.5; human; PMID 26641137)
PP121 (inhibitor, inhibition; pIC50 8.1; human; PMID 18849971)
compound 2 [PMID: 15546730] (inhibitor, inhibition; pIC50 8.7; human; PMID 15546730)
eCF506 (inhibitor, inhibition; pIC50 8.6; human; PMID 27115835)
pexmetinib (inhibitor, inhibition; pIC50 7.6; human; PMID 27287719)